Pathway figure: Possible molecular pathways of cisplatin, oxaliplatin and paclitaxel on oxidative stress-dependent TRPA1 and TRPV4 activation in the DRG neurons
Paper: Thermo-Sensitive TRP Channels: Novel Targets for Treating Chemotherapy-Induced Peripheral Pain. Mustafa Nazıroğlu, et al. Front Physiol. 2017;8:1040. PMC5733463, F2

Caption: Possible molecular pathways of cisplatin, oxaliplatin and paclitaxel on oxidative stress-dependent TRPA1 and TRPV4 activation in the DRG neurons. Cysteine groups are main target of oxidative stress in cellular membranes and membrane of TRPA1 has rich content of cysteine groups (Takahashi et al., ). TRPA1 and TRPV4 are oxidative stress-sensitive Ca2+-permeable channels. The cisplatin, oxaliplatin, and paclitaxel can results in augmented TRPA1 and TRPV4, leading to Ca2+ influx through direct channel activation or excessive production of oxidative stress and induction of apoptosis through depolarization of mitochondrial membranes. Overload Ca2+ influxes induce pain through substance P (SP) and excitatory amino acid production. Glutathione (GSH) is synthetized from cysteine redox cycle. Protective role of GSH on TRPA1 and TRPV4 through oxaliplatin and paclitaxel-induced oxidative stress in DRG neuron was reported (Materazzi et al., ). The molecular pathway may be a cause of chemotherapy-induced peripheral pain and this subject warrants further investigation.
